Regulon: YdfD/YisV regulon
Species: Staphylococcus aureus subsp. aureus N315
Database: RegPrecise 3
Biological process: Metabolite transport
Regulator family: GntR/MocR
Regulator locus tag: SA0104
Regulog: YdfD/YisV - Staphylococcaceae
Regulator type: Transcription factor
Regulation mode: repressor (activator)
Size: 1 genes in 1 operons
Method: comparative genomics reconstruction; positions are relative to the first gene's start codon

Regulated operons:
Operon ydfC
  Site: TGGATAG-(17)-TGGTTGT at -91 (score 6.8)
  ydfC (SA0103): Permease of the drug/metabolite transporter (DMT) superfamily
